Cytokines and inflammatory response
Pan troglodytes pathway, WikiPathways WP879
This pathway was inferred from Homo sapiens pathway WP530(r21794)] with a 80% conversion rate.
Classified as: inflammatory response pathway

See BioCarta version: http://www.biocarta.com/pathfiles/h_inflamPathway.asp

Converted to human by GenMAPP.org

Interactions:
- (TRA, TRB) acts on the receptor TCR
- (PATR-DRA, HLA-DRB1) acts on antigen
- Eos leads to Eos
- Tc leads to Tc
- Th leads to Th
- B Cell leads to B Cell
- B Cell leads to Plasma Cell
- Plasma Cell leads to antibodies
- T-helper inhibits IL2
- T-helper leads to Eos
- T-helper leads to Tc
- T-helper leads to Th
- T-helper leads to Lymphocyte Activated Killer Cells (LAK)
- T-helper leads to B Cell
- T-helper leads to B Cell + Plasma Cell
- T-helper leads to NK cell
- T-helper leads to Mast Cell
- T-helper leads to Hematopoietic Stem Cell
- T-helper leads to Macrophage
- Hematopoietic Stem Cell leads to Hematopoiesis
- Macrophage leads to T-helper
- Macrophage leads to Neutrophil
- Macrophage leads to Hematopoietic Stem Cell
- Macrophage leads to Hypothalamus (fever)
- Macrophage leads to Endothelial Cells
- Macrophage leads to Fibroblasts
- T-helper leads to T-helper
- Endothelial Cells leads to [Inflammatory Response]
- Fibroblasts leads to [Inflammatory Response]

Also drawn, without a connecting line: (IL3, IL7, IL6, CSF2); (IL12B, IL15, IL2); (IL1A, TNF, IL1B); (IL10, IL4); (CXCL2, TNF); (IL3, IL5); (IL10, IL4, IL3, IFNG, IFN1@, TNF, IL13); (IL2, IL15, IFNG); (IL12B, IL11, IL1B, IL1A, IL6); (IL10, IL3, IL4); (TGFB1, PDGFA); (TGFB1, IL13, IFNG, IL5, IL4, IL2); (CSF1, CSF3, CSF2, TNF); (IFN1@, IL1A, IL15, CXCL1, IL6, IL12, IL10, LOC473183 (IFNB1), IL1B, TNF); TGFB1; IL2; IL4; IL6; CD4; IL1B; IL1A; TNF

Genes and proteins (25): IL1A, IL1B, TGFB1, IL10, CD4, IL3, IL4, IL13, CSF1, IL7, IFNG, IL2, CSF3, TNF, IL15, IL5, CXCL2, CXCL1, IL6, IL12B, PATR-DRA, IL11, CSF2, PDGFA, IFNB1

Linked pathways: Inflammatory Response
Diagram labels: Clonal expansion of T cells; MHC II
References:
- Kataoka T (2009) Chemical biology of inflammatory cytokine signaling. J Antibiot (Tokyo). PMID 19834513